An enzyme

[Reaction]
  (1) zeaxanthin + 2 reduced acceptor + 2 O2 = adonixanthin + 2 acceptor + 3 H2O
  (2) adonixanthin + 2 reduced acceptor + 2 O2 = (3S,3'S)-astaxanthin + 2 acceptor + 3 H2O

[Reactions in KEGG]
  (3R,2'S)-Myxol 2'-alpha-L-fucoside + 2 Reduced acceptor + 2 Oxygen <=> (3S,2'S)-4-Ketomyxol 2'-alpha-L-fucoside + 2 Acceptor + 3 H2O (R07557)
  beta-Cryptoxanthin + 2 Reduced acceptor + 2 Oxygen <=> 3-Hydroxyechinenone + 2 Acceptor + 3 H2O (R07565)
  3'-Hydroxyechinenone + 2 Reduced acceptor + 2 Oxygen <=> Phoenicoxanthin + 2 Acceptor + 3 H2O (R07566)
  Zeaxanthin + 2 Reduced acceptor + 2 Oxygen <=> Adonixanthin + 2 Acceptor + 3 H2O (R07571)
  Adonixanthin + 2 Reduced acceptor + 2 Oxygen <=> Astaxanthin + 2 Acceptor + 3 H2O (R07573)

[Substrates]
  zeaxanthin; reduced acceptor; O2; adonixanthin

[Products]
  adonixanthin; acceptor; H2O; (3S,3'S)-astaxanthin

[Pathways]
  Carotenoid biosynthesis (map00906)
  Metabolic pathways (map01100)
  Biosynthesis of secondary metabolites (map01110)

The enzyme described above: zeaxanthin 4-ketolase
EC 1.14.99.64
Class: Oxidoreductases > Acting on paired donors, with incorporation or reduction of molecular oxygen > Miscellaneous
Systematic name: zeaxanthin,donor:oxygen oxidoreductase (adonixanthin-forming)
Also called: BKT (ambiguous); crtW148 (gene name)

[Comment]
  The enzyme has a similar activity to that of EC 1.14.99.63, beta-carotene 4-ketolase, but unlike that enzyme is able to also act on zeaxanthin.

[Orthologs]
  beta-carotene/zeaxanthin 4-ketolase (crtW, BKT, K09836)

[History]
  EC 1.14.99.64 created 2018

[References]
  Zhong YJ et al. Functional characterization of various algal carotenoid ketolases reveals that ketolating zeaxanthin efficiently is essential for high production of astaxanthin in transgenic Arabidopsis. J Exp Bot 62:3659-69 (2011) PMID:21398427
  Huang J et al. Cloning and selection of carotenoid ketolase genes for the engineering of high-yield astaxanthin in plants. Planta 236:691-9 (2012) PMID:22526507
